Curated chemical-gene interactions, Comparative Toxicogenomics Database (part 9 of 9)
Organism: Rattus norvegicus

- [the compound co-treated with perfluorooctanoic acid] results in increased expression of TEF mRNA (PMID 35163327)
- [the compound co-treated with perfluorooctanoic acid] results in increased expression of TEKT3 mRNA (PMID 35163327)
- [the compound co-treated with perfluorooctanoic acid] results in decreased expression of TENM3 mRNA (PMID 35163327)
- [the compound co-treated with perfluorooctanoic acid] results in decreased expression of TES mRNA (PMID 35163327)
- [the compound co-treated with perfluorooctanoic acid] results in decreased expression of TET1 mRNA (PMID 35163327)
- [the compound co-treated with perfluorooctanoic acid] results in increased expression of TEX264 mRNA (PMID 35163327)
- [the compound co-treated with perfluorooctanoic acid] results in decreased expression of TEX30 mRNA (PMID 35163327)
- [the compound co-treated with perfluorooctanoic acid] results in increased expression of TEX36 mRNA (PMID 35163327)
- [the compound co-treated with perfluorooctanoic acid] results in increased expression of TFAP2A mRNA (PMID 35163327)
- [the compound co-treated with perfluorooctanoic acid] results in increased expression of TFAP2B mRNA (PMID 35163327)
- [the compound co-treated with perfluorooctanoic acid] results in increased expression of TFAP4 mRNA (PMID 35163327)
- [the compound co-treated with perfluorooctanoic acid] results in decreased expression of TFCP2L1 mRNA (PMID 35163327)
- [the compound co-treated with perfluorooctanoic acid] results in decreased expression of TFRC mRNA (PMID 35163327)
- [the compound co-treated with perfluorooctanoic acid] results in decreased expression of TGFA mRNA (PMID 35163327)
- [the compound co-treated with perfluorooctanoic acid] results in increased expression of TGFB3 mRNA (PMID 35163327)
- [the compound co-treated with perfluorooctanoic acid] results in increased expression of TGFBI mRNA (PMID 35163327)
- [the compound co-treated with perfluorooctanoic acid] results in decreased expression of TGIF1 mRNA (PMID 35163327)
- [the compound co-treated with perfluorooctanoic acid] results in decreased expression of TGIF2 mRNA (PMID 35163327)
- [the compound co-treated with perfluorooctanoic acid] results in decreased expression of TGM1 mRNA (PMID 35163327)
- [the compound co-treated with perfluorooctanoic acid] results in decreased expression of TGM3 mRNA (PMID 35163327)
- [the compound co-treated with perfluorooctanoic acid] results in decreased expression of TGM6 mRNA (PMID 35163327)
- [the compound co-treated with perfluorooctanoic acid] results in increased expression of THBD mRNA (PMID 35163327)
- [the compound co-treated with perfluorooctanoic acid] results in increased expression of THBS2 mRNA (PMID 35163327)
- [the compound co-treated with perfluorooctanoic acid] results in decreased expression of THBS3 mRNA (PMID 35163327)
- [the compound co-treated with perfluorooctanoic acid] results in decreased expression of THBS4 mRNA (PMID 35163327)
- [the compound co-treated with perfluorooctanoic acid] results in decreased expression of THEM5 mRNA (PMID 35163327)
- [the compound co-treated with perfluorooctanoic acid] results in increased expression of THRSP mRNA (PMID 35163327)
- [the compound co-treated with perfluorooctanoic acid] results in decreased expression of TIAM1 mRNA (PMID 35163327)
- [the compound co-treated with perfluorooctanoic acid] results in decreased expression of TIMM8B mRNA (PMID 35163327)
- [the compound co-treated with perfluorooctanoic acid] results in increased expression of TIMP3 mRNA (PMID 35163327)
- [the compound co-treated with perfluorooctanoic acid] results in increased expression of TIMP4 mRNA (PMID 35163327)
- [the compound co-treated with perfluorooctanoic acid] results in increased expression of TINAGL1 mRNA (PMID 35163327)
- [the compound co-treated with perfluorooctanoic acid] results in increased expression of TLCD2 mRNA (PMID 35163327)
- [the compound co-treated with perfluorooctanoic acid] results in increased expression of TM4SF4 mRNA (PMID 35163327)
- [the compound co-treated with perfluorooctanoic acid] results in decreased expression of TMC4 mRNA (PMID 35163327)
- [the compound co-treated with perfluorooctanoic acid] results in increased expression of TMEM102 mRNA (PMID 35163327)
- [the compound co-treated with perfluorooctanoic acid] results in increased expression of TMEM106A mRNA (PMID 35163327)
- [the compound co-treated with perfluorooctanoic acid] results in increased expression of TMEM120B mRNA (PMID 35163327)
- [the compound co-treated with perfluorooctanoic acid] results in decreased expression of TMEM128 mRNA (PMID 35163327)
- [the compound co-treated with perfluorooctanoic acid] results in increased expression of TMEM128 mRNA (PMID 35163327)
- [the compound co-treated with perfluorooctanoic acid] results in increased expression of TMEM132E mRNA (PMID 35163327)
- [the compound co-treated with perfluorooctanoic acid] results in decreased expression of TMEM150C mRNA (PMID 35163327)
- [the compound co-treated with perfluorooctanoic acid] results in increased expression of TMEM154 mRNA (PMID 35163327)
- [the compound co-treated with perfluorooctanoic acid] results in increased expression of TMEM158 mRNA (PMID 35163327)
- [the compound co-treated with perfluorooctanoic acid] results in increased expression of TMEM160 mRNA (PMID 35163327)
- [the compound co-treated with perfluorooctanoic acid] results in decreased expression of TMEM165 mRNA (PMID 35163327)
- [the compound co-treated with perfluorooctanoic acid] results in decreased expression of TMEM167A mRNA (PMID 35163327)
- [the compound co-treated with perfluorooctanoic acid] results in increased expression of TMEM178A mRNA (PMID 35163327)
- [the compound co-treated with perfluorooctanoic acid] results in increased expression of TMEM182 mRNA (PMID 35163327)
- [the compound co-treated with perfluorooctanoic acid] results in decreased expression of TMEM199 mRNA (PMID 35163327)
- [the compound co-treated with perfluorooctanoic acid] results in decreased expression of TMEM200A mRNA (PMID 35163327)
- [the compound co-treated with perfluorooctanoic acid] results in decreased expression of TMEM200C mRNA (PMID 35163327)
- [the compound co-treated with perfluorooctanoic acid] results in decreased expression of TMEM229A mRNA (PMID 35163327)
- [the compound co-treated with perfluorooctanoic acid] results in decreased expression of TMEM233 mRNA (PMID 35163327)
- [the compound co-treated with perfluorooctanoic acid] results in increased expression of TMEM243 mRNA (PMID 35163327)
- [the compound co-treated with perfluorooctanoic acid] results in increased expression of TMEM252 mRNA (PMID 35163327)
- [the compound co-treated with perfluorooctanoic acid] results in decreased expression of TMEM258B mRNA (PMID 35163327)
- [the compound co-treated with perfluorooctanoic acid] results in decreased expression of TMEM35A mRNA (PMID 35163327)
- [the compound co-treated with perfluorooctanoic acid] results in decreased expression of TMEM35B mRNA (PMID 35163327)
- [the compound co-treated with perfluorooctanoic acid] results in decreased expression of TMEM38A mRNA (PMID 35163327)
- [the compound co-treated with perfluorooctanoic acid] results in decreased expression of TMEM45A mRNA (PMID 35163327)
- [the compound co-treated with perfluorooctanoic acid] results in decreased expression of TMEM52 mRNA (PMID 35163327)
- [the compound co-treated with perfluorooctanoic acid] results in increased expression of TMEM63C mRNA (PMID 35163327)
- [the compound co-treated with perfluorooctanoic acid] results in increased expression of TMEM86A mRNA (PMID 35163327)
- [the compound co-treated with perfluorooctanoic acid] results in increased expression of TMEM88 mRNA (PMID 35163327)
- [the compound co-treated with perfluorooctanoic acid] results in decreased expression of TMOD1 mRNA (PMID 35163327)
- [the compound co-treated with perfluorooctanoic acid] results in decreased expression of TMOD4 mRNA (PMID 35163327)
- [the compound co-treated with perfluorooctanoic acid] results in increased expression of TMSB15B2 mRNA (PMID 35163327)
- [the compound co-treated with perfluorooctanoic acid] results in decreased expression of TMTC2 mRNA (PMID 35163327)
- [the compound co-treated with perfluorooctanoic acid] results in decreased expression of TMTC4 mRNA (PMID 35163327)
- [the compound co-treated with perfluorooctanoic acid] results in decreased expression of TMX1 mRNA (PMID 35163327)
- [the compound co-treated with perfluorooctanoic acid] results in decreased expression of TNC mRNA (PMID 35163327)
- [the compound co-treated with perfluorooctanoic acid] results in increased expression of TNFAIP2 mRNA (PMID 35163327)
- [the compound co-treated with perfluorooctanoic acid] results in decreased expression of TNFAIP8L3 mRNA (PMID 35163327)
- [the compound co-treated with perfluorooctanoic acid] results in decreased expression of TNFRSF11A mRNA (PMID 35163327)
- [the compound co-treated with perfluorooctanoic acid] results in increased expression of TNFRSF26 mRNA (PMID 35163327)
- [the compound co-treated with perfluorooctanoic acid] results in increased expression of TNFSF13B mRNA (PMID 35163327)
- [the compound co-treated with perfluorooctanoic acid] results in decreased expression of TNIK mRNA (PMID 35163327)
- [the compound co-treated with perfluorooctanoic acid] results in decreased expression of TNK1 mRNA (PMID 35163327)
- [the compound co-treated with perfluorooctanoic acid] results in decreased expression of TNNC2 mRNA (PMID 35163327)
- [the compound co-treated with perfluorooctanoic acid] results in decreased expression of TNNI1 mRNA (PMID 35163327)
- [the compound co-treated with perfluorooctanoic acid] results in decreased expression of TNNI2 mRNA (PMID 35163327)
- [the compound co-treated with perfluorooctanoic acid] results in decreased expression of TNNI3 mRNA (PMID 35163327)
- [the compound co-treated with perfluorooctanoic acid] affects the expression of TNNT1 mRNA (PMID 35163327)
- [the compound co-treated with perfluorooctanoic acid] results in decreased expression of TNNT3 mRNA (PMID 35163327)
- [the compound co-treated with perfluorooctanoic acid] results in increased expression of TNS2 mRNA (PMID 35163327)
- [the compound co-treated with perfluorooctanoic acid] results in increased expression of TNS3 mRNA (PMID 35163327)
- [the compound co-treated with perfluorooctanoic acid] results in increased expression of TNS4 mRNA (PMID 35163327)
- [the compound co-treated with perfluorooctanoic acid] results in increased expression of TP53I13 mRNA (PMID 35163327)
- [the compound co-treated with perfluorooctanoic acid] results in increased expression of TP63 mRNA (PMID 35163327)
- [the compound co-treated with perfluorooctanoic acid] results in decreased expression of TPBG mRNA (PMID 35163327)
- [the compound co-treated with perfluorooctanoic acid] results in decreased expression of TPD52 mRNA (PMID 35163327)
- [the compound co-treated with perfluorooctanoic acid] results in increased expression of TPH1 mRNA (PMID 35163327)
- [the compound co-treated with perfluorooctanoic acid] results in decreased expression of TPI1 mRNA (PMID 35163327)
- [the compound co-treated with perfluorooctanoic acid] results in increased expression of TPI1 mRNA (PMID 35163327)
- [the compound co-treated with perfluorooctanoic acid] results in decreased expression of TPM1 mRNA (PMID 35163327)
- [the compound co-treated with perfluorooctanoic acid] results in decreased expression of TPM2 mRNA (PMID 35163327)
- [the compound co-treated with perfluorooctanoic acid] results in decreased expression of TPPP3 mRNA (PMID 35163327)
- [the compound co-treated with perfluorooctanoic acid] results in increased expression of TPRN mRNA (PMID 35163327)
- [the compound co-treated with perfluorooctanoic acid] results in increased expression of TRARG1 mRNA (PMID 35163327)
- [the compound co-treated with perfluorooctanoic acid] results in decreased expression of TRDN mRNA (PMID 35163327)
- [the compound co-treated with perfluorooctanoic acid] results in increased expression of TREM3 mRNA (PMID 35163327)
- [the compound co-treated with perfluorooctanoic acid] results in increased expression of TRIB1 mRNA (PMID 35163327)
- [the compound co-treated with perfluorooctanoic acid] results in increased expression of TRIB3 mRNA (PMID 35163327)
- [the compound co-treated with perfluorooctanoic acid] results in increased expression of TRIM29 mRNA (PMID 35163327)
- [the compound co-treated with perfluorooctanoic acid] results in decreased expression of TRIM46 mRNA (PMID 35163327)
- [the compound co-treated with perfluorooctanoic acid] results in decreased expression of TRIM54 mRNA (PMID 35163327)
- [the compound co-treated with perfluorooctanoic acid] results in decreased expression of TRIM55 mRNA (PMID 35163327)
- [the compound co-treated with perfluorooctanoic acid] results in increased expression of TRIM6 mRNA (PMID 35163327)
- [the compound co-treated with perfluorooctanoic acid] results in decreased expression of TRIM63 mRNA (PMID 35163327)
- [the compound co-treated with perfluorooctanoic acid] results in decreased expression of TRIM72 mRNA (PMID 35163327)
- [the compound co-treated with perfluorooctanoic acid] results in decreased expression of TRPS1 mRNA (PMID 35163327)
- [the compound co-treated with perfluorooctanoic acid] results in decreased expression of TSC22D3 mRNA (PMID 35163327)
- [the compound co-treated with perfluorooctanoic acid] results in increased expression of TSHR mRNA (PMID 35163327)
- [the compound co-treated with perfluorooctanoic acid] results in increased expression of TSHZ2 mRNA (PMID 35163327)
- [the compound co-treated with perfluorooctanoic acid] results in decreased expression of TSPAN13 mRNA (PMID 35163327)
- [the compound co-treated with perfluorooctanoic acid] results in increased expression of TSPAN17 mRNA (PMID 35163327)
- [the compound co-treated with perfluorooctanoic acid] results in increased expression of TSPAN4 mRNA (PMID 35163327)
- [the compound co-treated with perfluorooctanoic acid] results in decreased expression of TSPAN8 mRNA (PMID 35163327)
- [the compound co-treated with perfluorooctanoic acid] results in increased expression of TSPO mRNA (PMID 35163327)
- [the compound co-treated with perfluorooctanoic acid] results in decreased expression of TSPOAP1 mRNA (PMID 35163327)
- [the compound co-treated with perfluorooctanoic acid] results in increased expression of TSTD3 mRNA (PMID 35163327)
- [the compound co-treated with perfluorooctanoic acid] results in decreased expression of TTC12 mRNA (PMID 35163327)
- [the compound co-treated with perfluorooctanoic acid] results in decreased expression of TTC21A mRNA (PMID 35163327)
- [the compound co-treated with perfluorooctanoic acid] results in decreased expression of TTC22 mRNA (PMID 35163327)
- [the compound co-treated with perfluorooctanoic acid] results in decreased expression of TTC39A mRNA (PMID 35163327)
- [the compound co-treated with perfluorooctanoic acid] results in increased expression of TTC7B mRNA (PMID 35163327)
- [the compound co-treated with perfluorooctanoic acid] results in decreased expression of TTLL10 mRNA (PMID 35163327)
- [the compound co-treated with perfluorooctanoic acid] results in increased expression of TTLL10 mRNA (PMID 35163327)
- [the compound co-treated with perfluorooctanoic acid] results in decreased expression of TTLL12 mRNA (PMID 35163327)
- [the compound co-treated with perfluorooctanoic acid] results in decreased expression of TTLL3 mRNA (PMID 35163327)
- [the compound co-treated with perfluorooctanoic acid] results in decreased expression of TUBA4A mRNA (PMID 35163327)
- [the compound co-treated with perfluorooctanoic acid] results in decreased expression of TUBA8 mRNA (PMID 35163327)
- [the compound co-treated with perfluorooctanoic acid] results in decreased expression of TWF2 mRNA (PMID 35163327)
- [the compound co-treated with perfluorooctanoic acid] results in decreased expression of TXLNB mRNA (PMID 35163327)
- [the compound co-treated with perfluorooctanoic acid] results in increased expression of UAP1 mRNA (PMID 35163327)
- [the compound co-treated with perfluorooctanoic acid] results in decreased expression of UBAC1 mRNA (PMID 35163327)
- [the compound co-treated with perfluorooctanoic acid] results in increased expression of UBALD1 mRNA (PMID 35163327)
- [the compound co-treated with perfluorooctanoic acid] results in increased expression of UBALD2 mRNA (PMID 35163327)
- [the compound co-treated with perfluorooctanoic acid] results in decreased expression of UBE2QL1 mRNA (PMID 35163327)
- [the compound co-treated with perfluorooctanoic acid] results in increased expression of UCP2 mRNA (PMID 35163327)
- [the compound co-treated with perfluorooctanoic acid] results in decreased expression of UFSP1 mRNA (PMID 35163327)
- [the compound co-treated with perfluorooctanoic acid] results in decreased expression of UGT8 mRNA (PMID 35163327)
- [the compound co-treated with perfluorooctanoic acid] results in increased expression of UGT8 mRNA (PMID 35163327)
- [the compound co-treated with perfluorooctanoic acid] results in decreased expression of UNC45B mRNA (PMID 35163327)
- [the compound co-treated with perfluorooctanoic acid] results in decreased expression of UNC5CL mRNA (PMID 35163327)
- [the compound co-treated with perfluorooctanoic acid] results in increased expression of UPK1A mRNA (PMID 35163327)
- [the compound co-treated with perfluorooctanoic acid] results in decreased expression of UPK1B mRNA (PMID 35163327)
- [the compound co-treated with perfluorooctanoic acid] results in increased expression of UPP1 mRNA (PMID 35163327)
- [the compound co-treated with perfluorooctanoic acid] affects the expression of UQCC2 mRNA (PMID 35163327)
- [the compound co-treated with perfluorooctanoic acid] results in decreased expression of UQCR10 mRNA (PMID 35163327)
- [the compound co-treated with perfluorooctanoic acid] results in increased expression of UQCR10 mRNA (PMID 35163327)
- [the compound co-treated with perfluorooctanoic acid] results in increased expression of UQCR11 mRNA (PMID 35163327)
- [the compound co-treated with perfluorooctanoic acid] results in decreased expression of URAH mRNA (PMID 35163327)
- [the compound co-treated with perfluorooctanoic acid] results in decreased expression of USP13 mRNA (PMID 35163327)
- [the compound co-treated with perfluorooctanoic acid] results in decreased expression of USP2 mRNA (PMID 35163327)
- [the compound co-treated with perfluorooctanoic acid] affects the expression of VAMP5 mRNA (PMID 35163327)
- [the compound co-treated with perfluorooctanoic acid] results in decreased expression of VANGL2 mRNA (PMID 35163327)
- [the compound co-treated with perfluorooctanoic acid] results in decreased expression of VASH2 mRNA (PMID 35163327)
- [the compound co-treated with perfluorooctanoic acid] results in increased expression of VASN mRNA (PMID 35163327)
- [the compound co-treated with perfluorooctanoic acid] results in increased expression of VAT1L mRNA (PMID 35163327)
- [the compound co-treated with perfluorooctanoic acid] results in decreased expression of VAX2 mRNA (PMID 35163327)
- [the compound co-treated with perfluorooctanoic acid] results in increased expression of VCAM1 mRNA (PMID 35163327)
- [the compound co-treated with perfluorooctanoic acid] results in decreased expression of VGLL2 mRNA (PMID 35163327)
- [the compound co-treated with perfluorooctanoic acid] results in increased expression of VNN1 mRNA (PMID 35163327)
- [the compound co-treated with perfluorooctanoic acid] results in decreased expression of VPS37D mRNA (PMID 35163327)
- [the compound co-treated with perfluorooctanoic acid] results in decreased expression of VSIG8 mRNA (PMID 35163327)
- [the compound co-treated with perfluorooctanoic acid] results in increased expression of VSNL1 mRNA (PMID 35163327)
- [the compound co-treated with perfluorooctanoic acid] results in increased expression of VSTM4 mRNA (PMID 35163327)
- [the compound co-treated with perfluorooctanoic acid] results in increased expression of VTCN1 mRNA (PMID 35163327)
- [the compound co-treated with perfluorooctanoic acid] results in increased expression of VTN mRNA (PMID 35163327)
- [the compound co-treated with perfluorooctanoic acid] results in increased expression of VWA1 mRNA (PMID 35163327)
- [the compound co-treated with perfluorooctanoic acid] affects the expression of WAP mRNA (PMID 35163327)
- [the compound co-treated with perfluorooctanoic acid] results in increased expression of WASF2 mRNA (PMID 35163327)
- [the compound co-treated with perfluorooctanoic acid] results in increased expression of WBP1 mRNA (PMID 35163327)
- [the compound co-treated with perfluorooctanoic acid] results in increased expression of WBP2 mRNA (PMID 35163327)
- [the compound co-treated with perfluorooctanoic acid] results in decreased expression of WFDC1 mRNA (PMID 35163327)
- [the compound co-treated with perfluorooctanoic acid] results in decreased expression of WFDC3 mRNA (PMID 35163327)
- [the compound co-treated with perfluorooctanoic acid] results in decreased expression of WNK2 mRNA (PMID 35163327)
- [the compound co-treated with perfluorooctanoic acid] results in decreased expression of WNK4 mRNA (PMID 35163327)
- [the compound co-treated with perfluorooctanoic acid] results in decreased expression of WNT10A mRNA (PMID 35163327)
- [the compound co-treated with perfluorooctanoic acid] results in decreased expression of WNT3 mRNA (PMID 35163327)
- [the compound co-treated with perfluorooctanoic acid] results in decreased expression of WNT4 mRNA (PMID 35163327)
- [the compound co-treated with perfluorooctanoic acid] results in decreased expression of WNT7B mRNA (PMID 35163327)
- [the compound co-treated with perfluorooctanoic acid] results in decreased expression of XIRP1 mRNA (PMID 35163327)
- [the compound co-treated with perfluorooctanoic acid] results in decreased expression of XIRP2 mRNA (PMID 35163327)
- [the compound co-treated with perfluorooctanoic acid] results in decreased expression of XK mRNA (PMID 35163327)
- [the compound co-treated with perfluorooctanoic acid] results in decreased expression of YBEY mRNA (PMID 35163327)
- [the compound co-treated with perfluorooctanoic acid] results in decreased expression of YIPF4 mRNA (PMID 35163327)
- [the compound co-treated with perfluorooctanoic acid] results in decreased expression of YIPF7 mRNA (PMID 35163327)
- [the compound co-treated with perfluorooctanoic acid] results in decreased expression of ZBED5 mRNA (PMID 35163327)
- [the compound co-treated with perfluorooctanoic acid] results in increased expression of ZBED5 mRNA (PMID 35163327)
- [the compound co-treated with perfluorooctanoic acid] results in decreased expression of ZBTB12 mRNA (PMID 35163327)
- [the compound co-treated with perfluorooctanoic acid] results in decreased expression of ZBTB26 mRNA (PMID 35163327)
- [the compound co-treated with perfluorooctanoic acid] results in decreased expression of ZBTB42 mRNA (PMID 35163327)
- [the compound co-treated with perfluorooctanoic acid] results in increased expression of ZBTB43 mRNA (PMID 35163327)
- [the compound co-treated with perfluorooctanoic acid] results in increased expression of ZBTB7C mRNA (PMID 35163327)
- [the compound co-treated with perfluorooctanoic acid] results in decreased expression of ZFAND5 mRNA (PMID 35163327)
- [the compound co-treated with perfluorooctanoic acid] results in decreased expression of ZFP113 mRNA (PMID 35163327)
- [the compound co-treated with perfluorooctanoic acid] results in increased expression of ZFP362 mRNA (PMID 35163327)
- [the compound co-treated with perfluorooctanoic acid] results in increased expression of ZFP36L1 mRNA (PMID 35163327)
- [the compound co-treated with perfluorooctanoic acid] results in decreased expression of ZFP37 mRNA (PMID 35163327)
- [the compound co-treated with perfluorooctanoic acid] results in increased expression of ZFP385A mRNA (PMID 35163327)
- [the compound co-treated with perfluorooctanoic acid] results in increased expression of ZFP385C mRNA (PMID 35163327)
- [the compound co-treated with perfluorooctanoic acid] results in increased expression of ZFP423 mRNA (PMID 35163327)
- [the compound co-treated with perfluorooctanoic acid] results in decreased expression of ZFP57 mRNA (PMID 35163327)
- [the compound co-treated with perfluorooctanoic acid] results in increased expression of ZFP580 mRNA (PMID 35163327)
- [the compound co-treated with perfluorooctanoic acid] results in decreased expression of ZFP605 mRNA (PMID 35163327)
- [the compound co-treated with perfluorooctanoic acid] results in increased expression of ZFP608 mRNA (PMID 35163327)
- [the compound co-treated with perfluorooctanoic acid] results in decreased expression of ZFP786 mRNA (PMID 35163327)
- [the compound co-treated with perfluorooctanoic acid] results in decreased expression of ZFP827 mRNA (PMID 35163327)
- [the compound co-treated with perfluorooctanoic acid] results in decreased expression of ZFP951 mRNA (PMID 35163327)
- [the compound co-treated with perfluorooctanoic acid] results in increased expression of ZFPM2 mRNA (PMID 35163327)
- [the compound co-treated with perfluorooctanoic acid] results in increased expression of ZIM1 mRNA (PMID 35163327)
- [the compound co-treated with perfluorooctanoic acid] results in decreased expression of ZKSCAN1 mRNA (PMID 35163327)
- [the compound co-treated with perfluorooctanoic acid] results in increased expression of ZMIZ1 mRNA (PMID 35163327)
- [the compound co-treated with perfluorooctanoic acid] results in decreased expression of ZNF48 mRNA (PMID 35163327)
- [the compound co-treated with perfluorooctanoic acid] results in decreased expression of ZNRD1 mRNA (PMID 35163327)
- [the compound co-treated with perfluorooctanoic acid] results in decreased expression of ZSCAN2 mRNA (PMID 35163327)
- [the compound co-treated with perfluorooctanoic acid] results in decreased expression of ZSWIM5 mRNA (PMID 35163327)

Effects on cell and tissue processes:
- [the compound co-treated with perfluorooctanoic acid] affects mammary gland development, in Mammary Glands, Animal (PMID 35163327)
- [the compound co-treated with butylbenzyl phthalate] results in increased negative regulation of estradiol secretion, in Blood, Serum (PMID 35163327)
- the compound results in increased positive regulation of necrotic cell death, in Adrenal Glands, Adrenal Cortex (PMID 35163327)

Compound: Zeranol (MeSH D015029)
